# mca1 regulon

Organism: Schizosaccharomyces pombe
Source: Gene Ontology annotations (PomBase)

Targets (42):
- gti1 (SPAC1751.01c), gluconate transmembrane transporter inducer Gti1: target of RNA polymerase II cis-regulatory region sequence-specific DNA binding, high-throughput direct assay, PMID 40015273
- rsm19 (SPAC1751.02c), mitochondrial 37S ribosomal protein uS19m: target of RNA polymerase II cis-regulatory region sequence-specific DNA binding, high-throughput direct assay, PMID 40015273
- tif313 (SPAC1751.03), translation initiation factor eIF3m: target of RNA polymerase II cis-regulatory region sequence-specific DNA binding, high-throughput direct assay, PMID 40015273
- loc1 (SPAC1751.04), pre-ribosomal protein Loc1: target of RNA polymerase II cis-regulatory region sequence-specific DNA binding, high-throughput direct assay, PMID 40015273
- tbc13 (SPAC1952.17c), GTPase-activating protein: target of RNA polymerase II cis-regulatory region sequence-specific DNA binding, high-throughput direct assay, PMID 40015273
- its3 (SPAC19G12.14), 1-phosphatidylinositol-4-phosphate 5-kinase: target of RNA polymerase II cis-regulatory region sequence-specific DNA binding, high-throughput direct assay, PMID 40015273
- rcf1 (SPAC25B8.07c), cytochrome c oxidase subunit Rcf1: target of RNA polymerase II cis-regulatory region sequence-specific DNA binding, high-throughput direct assay, PMID 40015273
- SPOM_SPAC25B8.08 (SPAC25B8.08), uncharacterized protein: target of RNA polymerase II cis-regulatory region sequence-specific DNA binding, high-throughput direct assay, PMID 40015273
- SPOM_SPAC25B8.09 (SPAC25B8.09), trans-aconitate 3-methyltransferase: target of RNA polymerase II cis-regulatory region sequence-specific DNA binding, high-throughput direct assay, PMID 40015273
- meu29 (SPAC25H1.05), protein meu29: target of RNA polymerase II cis-regulatory region sequence-specific DNA binding, high-throughput direct assay, PMID 40015273
- pcf3 (SPAC25H1.06), CAF assembly factor complex subunit B Pcf3: target of RNA polymerase II cis-regulatory region sequence-specific DNA binding, high-throughput direct assay, PMID 40015273
- nsp1 (SPAC26A3.15c), nucleoporin Nsp1: target of RNA polymerase II cis-regulatory region sequence-specific DNA binding, high-throughput direct assay, PMID 40015273
- dsk2 (SPAC26A3.16), ubiquitin domain-containing protein Dsk2: target of RNA polymerase II cis-regulatory region sequence-specific DNA binding, high-throughput direct assay, PMID 40015273
- SPOM_SPAC27D7.11C (SPAC27D7.11c), But2 family protein: target of RNA polymerase II cis-regulatory region sequence-specific DNA binding, high-throughput direct assay, PMID 40015273
- erj5 (SPAC2E1P5.03), DNAJ domain-containing protein Erj5: target of RNA polymerase II cis-regulatory region sequence-specific DNA binding, high-throughput direct assay, PMID 40015273
- cwg2 (SPAC2E1P5.04c), geranylgeranyltransferase type 1 beta subunit Cwg2: target of RNA polymerase II cis-regulatory region sequence-specific DNA binding, high-throughput direct assay, PMID 40015273
- rrp9 (SPAC2E1P5.05), U3 snoRNP-associated protein Rrp9: target of RNA polymerase II cis-regulatory region sequence-specific DNA binding, high-throughput direct assay, PMID 40015273
- trm112 (SPAC31A2.02), methyltransferase complex regulatory subunit Trm112: target of RNA polymerase II cis-regulatory region sequence-specific DNA binding, high-throughput direct assay, PMID 40015273
- tps2 (SPAC3G6.09c), trehalose-phosphate synthase Tps2: target of RNA polymerase II cis-regulatory region sequence-specific DNA binding, high-throughput direct assay, PMID 40015273
- atg1803 (SPAC458.06), WD repeat-containing protein Atg1803: target of RNA polymerase II cis-regulatory region sequence-specific DNA binding, high-throughput direct assay, PMID 40015273
- alp7 (SPAC890.02c), kinetochore-associated protein Alp7: target of RNA polymerase II cis-regulatory region sequence-specific DNA binding, high-throughput direct assay, PMID 40015273
- ppk16 (SPAC890.03), serine/threonine protein kinase Ppk16: target of RNA polymerase II cis-regulatory region sequence-specific DNA binding, high-throughput direct assay, PMID 40015273
- scs2 (SPBC16G5.05c), VAP family protein: target of RNA polymerase II cis-regulatory region sequence-specific DNA binding, high-throughput direct assay, PMID 40015273
- SPOM_SPBC16G5.06 (SPBC16G5.06), uncharacterized protein: target of RNA polymerase II cis-regulatory region sequence-specific DNA binding, high-throughput direct assay, PMID 40015273
- cyp7 (SPBC16H5.05c), cyclophilin family peptidyl-prolyl cis-trans isomerase Cyp7: target of RNA polymerase II cis-regulatory region sequence-specific DNA binding, high-throughput direct assay, PMID 40015273
- rip1 (SPBC16H5.06), ubiquinol--cytochrome-c reductase catalytic subunit Rip1: target of RNA polymerase II cis-regulatory region sequence-specific DNA binding, high-throughput direct assay, PMID 40015273
- ppa2 (SPBC16H5.07c), serine/threonine protein phosphatase PP2A catalytic subunit Ppa2: target of RNA polymerase II cis-regulatory region sequence-specific DNA binding, high-throughput direct assay, PMID 40015273
- hrd1 (SPBC17D11.02c), synviolin family ubiquitin-protein ligase Hrd1: target of RNA polymerase II cis-regulatory region sequence-specific DNA binding, high-throughput direct assay, PMID 40015273
- ste6 (SPCC1442.01), RasGEF Ste6: target of RNA polymerase II cis-regulatory region sequence-specific DNA binding, high-throughput direct assay, PMID 40015273
- ero12 (SPCC1450.14c), ER protein folding oxidoreductin Ero1b: target of RNA polymerase II cis-regulatory region sequence-specific DNA binding, high-throughput direct assay, PMID 40015273
- ptl1 (SPCC1450.16c), triacylglycerol lipase Ptl1: target of RNA polymerase II cis-regulatory region sequence-specific DNA binding, high-throughput direct assay, PMID 40015273
- tfg1 (SPCC1620.09c), transcription factor TFIIF complex alpha subunit Tfg1: target of RNA polymerase II cis-regulatory region sequence-specific DNA binding, high-throughput direct assay, PMID 40015273
- cwf26 (SPCC1620.10), protein Cwf26: target of RNA polymerase II cis-regulatory region sequence-specific DNA binding, high-throughput direct assay, PMID 40015273
- nup97 (SPCC1620.11), nuclear pore complex component nup97: target of RNA polymerase II cis-regulatory region sequence-specific DNA binding, high-throughput direct assay, PMID 40015273
- tho7 (SPCC24B10.11c), THO complex subunit Tho7: target of RNA polymerase II cis-regulatory region sequence-specific DNA binding, high-throughput direct assay, PMID 40015273
- cgi121 (SPCC24B10.12), EKC/KEOPS complex subunit Cgi121: target of RNA polymerase II cis-regulatory region sequence-specific DNA binding, high-throughput direct assay, PMID 40015273
- SPOM_SPNCRNA.1020 (SPNCRNA.1020), ncRNA: target of RNA polymerase II cis-regulatory region sequence-specific DNA binding, high-throughput direct assay, PMID 40015273
- SPOM_SPNCRNA.833 (SPNCRNA.833), ncRNA: target of RNA polymerase II cis-regulatory region sequence-specific DNA binding, high-throughput direct assay, PMID 40015273
- SPOM_SPNCRNA.902 (SPNCRNA.902), ncRNA: target of RNA polymerase II cis-regulatory region sequence-specific DNA binding, high-throughput direct assay, PMID 40015273
- SPOM_SPNCRNA.966 (SPNCRNA.966), ncRNA: target of RNA polymerase II cis-regulatory region sequence-specific DNA binding, high-throughput direct assay, PMID 40015273
- SPOM_SPNCRNA.995 (SPNCRNA.995), ncRNA: target of RNA polymerase II cis-regulatory region sequence-specific DNA binding, high-throughput direct assay, PMID 40015273
- SPOM_SPNCRNA.996 (SPNCRNA.996), ncRNA: target of RNA polymerase II cis-regulatory region sequence-specific DNA binding, high-throughput direct assay, PMID 40015273

Regulator gene: SPAPB1A11.04c, transcription factor
